Reaction: 1,2-Diacyl-sn-glycerol(16:0/20:5(5Z,8Z,11Z,14Z,17Z)) (MNXM1091517) + Phosphatidylcholine(14:0/18:3(6Z,9Z,12Z)) (MNXM1093709) = 1-14:0-2-lysophosphatidylcholine (MNXM1091648) + Triacylglycerol (16:0/20:5(5Z,8Z,11Z,14Z,17Z)/18:3(6Z,9Z,12Z)) (MNXM1094182)
Not balanced or not checked.
Compounds:
- 1,2-Diacyl-sn-glycerol(16:0/20:5(5Z,8Z,11Z,14Z,17Z)) (MNXM1091517; biggM:12dgr160205n3)
- Phosphatidylcholine(14:0/18:3(6Z,9Z,12Z)) (MNXM1093709; biggM:pc140183n6)
- 1-14:0-2-lysophosphatidylcholine (MNXM1091648; biggM:1agpc140)
- Triacylglycerol (16:0/20:5(5Z,8Z,11Z,14Z,17Z)/18:3(6Z,9Z,12Z)) (MNXM1094182; biggM:tag160205n3183n6)

The same reaction in each source database:
- BiGG: 1-14:0-2-lysophosphatidylcholine + Triacylglycerol (16:0/20:5(5Z,8Z,11Z,14Z,17Z)/18:3(6Z,9Z,12Z)) = 1,2-Diacyl-sn-glycerol(16:0/20:5(5Z,8Z,11Z,14Z,17Z)) + Phosphatidylcholine(14:0/18:3(6Z,9Z,12Z))

Names: Phospholipid: diacylglycerol acyltransferase (16:0/20:5(5Z,8Z,11Z,14Z,17Z)/18:3(6Z,9Z,12Z))

Source identifiers: BiGG PLDAGAT_PALM_EPA_GLNA_PC_1_c
MetaNetX MNXR161932
